Organism: Homo sapiens
Source: DisGeNet, disease

Members (2):
- POLG, TK2

Category: PROGRESSIVE EXTERNAL OPHTHALMOPLEGIA WITH MITOCHONDRIAL DNA DELETIONS, AUTOSOMAL RECESSIVE